MNXR172162: alcohol dehydrogenase (nicotinoprotein)

Reaction: 4-(hydroxylamino)-N,N-dimethylaniline + cyclohexanone = N,N-dimethyl-4-nitrosoaniline + cyclohexanol
Mass and charge balanced.
Compounds:
- 4-(hydroxylamino)-N,N-dimethylaniline (MNXM2616; chebi:59991), C8H12N2O, charge 0, SMILES CN(C)C1=CC=C(NO)C=C1
- cyclohexanone (MNXM835; chebi:17854), C6H10O, charge 0, SMILES O=C1CCCCC1
- N,N-dimethyl-4-nitrosoaniline (MNXM2697; chebi:59990), C8H10N2O, charge 0, SMILES CN(C)C1=CC=C(N=O)C=C1
- cyclohexanol (MNXM3002; chebi:18099), C6H12O, charge 0, SMILES OC1CCCCC1
EC numbers: 1.1.99.36 (alcohol dehydrogenase (nicotinoprotein))

The same reaction in each source database:
- SABIO-RK 14272: Cyclohexanol + N,N-Dimethyl-4-nitrosoaniline = Cyclohexanone + 4-(Hydroxylamino)-N,N-dimethylaniline
